ZFYVE16: innate immunity interactions
Curated in InnateDB. Organism: Homo sapiens.

SMAD4 interacts with ZFYVE16 (physical association). anti tag coimmunoprecipitation, epithelial cell, embryonic kidney cell line, PMID 17272273
ZFYVE16 interacts with ACVR1B (physical association). anti tag coimmunoprecipitation, epithelial cell, embryonic kidney cell line, PMID 17272273
ZFYVE16 interacts with BMPR1A (physical association). anti tag coimmunoprecipitation, epithelial cell, embryonic kidney cell line, PMID 17272273
ZFYVE16 interacts with Bmpr1b (physical association). anti tag coimmunoprecipitation, epithelial cell, embryonic kidney cell line, PMID 17272273
ZFYVE16 interacts with TGFBR1 (physical association). anti tag coimmunoprecipitation, epithelial cell, embryonic kidney cell line, PMID 17272273